# abieta-7,13-diene,[reduced NADPH---hemoprotein reductase]:oxygen oxidoreductase (18-hydroxylating)
KEGG reaction R06351

Equation
(-)-Abietadiene + [Reduced NADPH---hemoprotein reductase] + Oxygen <=> Abietinol + [Oxidized NADPH---hemoprotein reductase] + H2O

Compounds
- H2O (C00001, H2O)
- Oxygen (C00007, O2)
- [Reduced NADPH---hemoprotein reductase] (C03024)
- [Oxidized NADPH---hemoprotein reductase] (C03161)
- (-)-Abietadiene (C11878, C20H32)
- Abietinol (C11882, C20H32O)

Substrate-product pairs
- (-)-Abietadiene / Abietinol (RC00257)

Pathways
- Diterpenoid biosynthesis (map00904)
- Metabolic pathways (map01100)
- Biosynthesis of secondary metabolites (map01110)

Enzymes
- abieta-7,13-diene hydroxylase (EC 1.14.14.144)

Cross-references
- RHEA: 26220
